Stochasticity in Protein Levels Drives Colinearity of Gene Order in Metabolic Operons of Escherichia coli
Stochasticity in Protein Levels Drives Colinearity of Gene Order in Metabolic Operons of Escherichia coli . Károly Kovács, et al. PLoS Biol. 2009 May;7(5):e1000115. PMC2684527, F2

Reaction scheme for modelling gene expression of a polycistronic operon. We constructed a model of a four-gene operon and a linear metabolic pathway, containing 5 metabolites and 4 enzymes encoded by the operonic genes. Operon expression was modelled following the “read-through” operon model of Swain . Transcription is modelled as reversible binding of RNAP to promoter (D) with rates: f 0 (association) and b 0 (dissociation). Isomerization from closed to open complex and initiation of transcription are approximated as a first-order process (with rate k 0). Only the leader region of the mRNA, M, is tracked in the model, which is made by transcribing polymerase, T, at rate v 0. mRNA molecules are degraded with rate mf 0, and diluted with rate D. Ribosomes compete with degradosomes for leader mRNA and bind reversibly (rates mf 1 for association and mb 1 for dissociation). Translation is started from the mC 2 state with rate k 1, which then frees M for further ribosome or degradasome binding. Enzymes are translated in the mT state with rate v 1, and decay and dilute with rate α (α = D+kdegr). In case of a “read-through” operon, only the first cistron has a ribosome binding site; thus, a translating ribosome, mT 2, releases enzyme E 1 before translating the next protein (in the state mT 3). The translation rate parameter was fine tuned to achieve realistic time delays between the appearances of consecutive gene products (approximately 60 s, on average). See for parameter values and constants.

Automatic matches of the figure's words to Homo sapiens gene names (unchecked): MB, MT1M, MT3, MT4
